# Pamabrom (USP)
KEGG drug D08962

[Properties]
  Formula: C7H7BrN4O2. C4H11NO
  Exact mass: 347.0593
  Mol weight: 348.20

[Efficacy]
  Diuretic

[Class]
  Respiratory system agent
  DG01616  Xanthine derivative

[Classification]
  Drug groups > Respiratory system agent > DG01616  Xanthine derivative

[Comment]
  Xanthine derivative

[Cross-references]
  CAS: 606-04-2
  PubChem: 96025645
  LigandBox: D08962
  J-GLOBAL: J244.677D
